Organism: Homo sapiens

Receptors in cell-cell communication lists:
TECTA (Alpha-tectorin): listed by CellTalkDB, ConnectomeDB2025, LIANA consensus; inferred from the human pair; PMID 25080593
TECTB (Beta-tectorin): listed by CellTalkDB, ConnectomeDB2025, LIANA consensus; inferred from the human pair; PMID 25080593

Ligand: CEACAM16
Protein name: Cell adhesion molecule CEACAM16